CD69-OxydizedLDL pair leading to PD-1 expression in T-cells (Human)
GO-CAM causal activity model. Organism: Homo sapiens.
Gene products: CD69, NFATC1, NR4A3, PDCD1

Activities in causal order:
1. transmembrane signaling receptor activity, enabled by CD69 [curator inference: PMID 35930205]
   occurs in: plasma membrane (part of CD4-positive helper T cell) [PMID 37039481]
   part of: negative regulation of inflammatory response [PMID 35930205]
   indirectly positively regulates (+) step 2 (NFATC1 DNA-binding transcription activator activity, RNA polymerase II-specific) [curator inference: PMID 35930205]
2. DNA-binding transcription activator activity, RNA polymerase II-specific, enabled by NFATC1 [sequence similarity: GO_REF:0000024]
   input: PDCD1 [PMID 18802087]
   occurs in: nucleus (part of CD4-positive helper T cell) [PMID 15304486]
   part of: negative regulation of inflammatory response [PMID 35930205]
   indirectly positively regulates (+) step 4 (PDCD1 transmembrane signaling receptor activity) [sequence similarity: GO_REF:0000024]; step 3 (NR4A3 DNA-binding transcription activator activity, RNA polymerase II-specific) [sequence similarity: GO_REF:0000024]
3. DNA-binding transcription activator activity, RNA polymerase II-specific, enabled by NR4A3 [direct assay: PMID 20558821]
   occurs in: nucleus (part of CD4-positive helper T cell) [PMID 8634690]
   part of: negative regulation of inflammatory response [PMID 31399192]
4. transmembrane signaling receptor activity, enabled by PDCD1 [direct assay: PMID 11015443]
   occurs in: plasma membrane (part of CD4-positive helper T cell) [PMID 11015443]
   part of: negative regulation of inflammatory response [PMID 35930205]